A KEGG ortholog group

Reactions catalysed:
  L-Serine + Hydrogen sulfide <=> L-Cysteine + H2O (R00891)
  O-Acetyl-L-serine + Hydrogen sulfide <=> L-Cysteine + Acetate (R00897)
  L-Serine + L-Homocysteine <=> L-Cystathionine + H2O (R01290)
  O-Acetyl-L-serine + Hydrogen selenide <=> L-Selenocysteine + Acetate (R03601)
  O-Acetyl-L-serine + Thiosulfate + Thioredoxin + H+ <=> L-Cysteine + Sulfite + Thioredoxin disulfide + Acetate (R04859)
  L-Serine + Selenohomocysteine <=> L-Selenocystathionine + H2O (R04942)
  O-Phospho-L-serine + Hydrogen sulfide <=> L-Cysteine + Orthophosphate (R07274)

Pathways:
  Glycine, serine and threonine metabolism (map00260)
  Cysteine and methionine metabolism (map00270)
  One carbon pool by folate (map00670)
  Sulfur metabolism (map00920)
  Metabolic pathways (map01100)
  Biosynthesis of secondary metabolites (map01110)
  Microbial metabolism in diverse environments (map01120)
  Biosynthesis of amino acids (map01230)

Modules:
  Methionine degradation (M00035)
  Cysteine biosynthesis, homocysteine + serine => cysteine (M00338)

Functional classification:
  Enzymes > 2. Transferases > 2.5  Transferring alkyl or aryl groups, other than methyl groups > 2.5.1  Transferring alkyl or aryl groups, other than methyl groups (only sub-subclass identified to date) > 2.5.1.47  cysteine synthase
  Enzymes > 2. Transferases > 2.5  Transferring alkyl or aryl groups, other than methyl groups > 2.5.1  Transferring alkyl or aryl groups, other than methyl groups (only sub-subclass identified to date) > 2.5.1.65  O-phosphoserine sulfhydrylase
  Enzymes > 4. Lyases > 4.2  Carbon-oxygen lyases > 4.2.1  Hydro-lyases > 4.2.1.22  cystathionine beta-synthase

This ortholog is cysteine synthase / O-phosphoserine sulfhydrylase / cystathionine beta-synthase.
KEGG ortholog K10150
Symbol: cysO
EC: 2.5.1.47, 2.5.1.65, 4.2.1.22

Cross-references:
  GO: 0004124 0033847 0004122

References:
  Mino K and Ishikawa K. Characterization of a novel thermostable O-acetylserine sulfhydrylase from Aeropyrum pernix K1. J Bacteriol 185:2277-84 (2003) doi:10.1128/JB.185.7.2277-2284.2003
